Target: EDDM3B
Organism: Homo sapiens
Identifier: P56851
Protein name: Epididymal secretory protein E3-beta

Regulation collected from pathway and interaction resources:
- FOXP3 (Forkhead box protein P3) regulates transcription of EDDM3B [HTRIdb; PMID 20554955]

Intercellular roles and location: ecm, extracellular, secreted